Benserazide
Rattus norvegicus, Comparative Toxicogenomics Database, MeSH D001545

Interactions in context:
- COMT protein results in increased methylation of Benserazide (PMID 11160877)
- [Oxidopamine co-treated with levodopa methyl ester] promotes the reaction [Benserazide results in increased expression of DRD1 protein] (PMID 19399396)
- [Oxidopamine co-treated with levodopa methyl ester] inhibits the reaction [Benserazide results in increased expression of DRD2 protein] (PMID 19399396)
